clint1a (ZFIN:ZDB-GENE-030131-2590)
GO-CAM causal activity model. Organism: Danio rerio.

Annotated activities:
- clint1a acts causally upstream of or within regulation of epidermis development [genetic interaction: PMID 19570844]